Curated chemical-gene interactions, Comparative Toxicogenomics Database
Organism: Oryzias latipes

The compound results in decreased expression of mRNA:
- ABCB11, GGT1 (PMID 18187559)

The compound results in increased activity of protein:
- AHR (PMID 18187559)

The compound results in increased expression of mRNA:
- CYP1A (PMID 18187559)

Compound: 1-Naphthylisothiocyanate (MeSH D015058)
